USP34 (ubiquitin specific peptidase 34)
Signalling relations curated in SPIKE. Organism: Homo sapiens.

Upstream: ATR regulates (effect not stated) USP34 by phosphorylation. Stokes et al (Comb Lab) [Stokes 2007, PMID 18077418]
Upstream: ATM regulates (effect not stated) USP34 by phosphorylation [Matsuoka 2007, PMID 17525332]